enabled by NCS6 Scer
Organism: Saccharomyces cerevisiae S288C
Type: Gene Ontology causal activity model

Other statements:
- NCS6 (located in peroxisome) [PMID 36164978]

Gene products: NCS6